REG3A (regenerating islet-derived 3 alpha)
Signalling relations curated in SPIKE. Organism: Homo sapiens.

- Interacts with: REG1A (IP) [PMID 16189514]